A compound

Properties
Formula: C18H19N3O6S
Exact mass: 405.0995
Mol weight: 405.43

This compound is Cefaloglycin.
KEGG compound C13440
Also called: Cephaloglycin anhydrous

Comment
Same as: D01949

Cross-references
CAS: 3577-01-3
PubChem: 586181
ChEBI: 34613
J-GLOBAL: J3.406A
